MNXR99990: Hydrolysis of galactomannan

Reaction: 4 D-mannose + 2 D-Galactose = Galactomannan(n=6 repeat units mannose, alpha-1,4 man) + 5 H2O
Not balanced or not checked.
Compounds:
- D-mannose (MNXM1364107; chebi:4208), C6H12O6, charge 0, SMILES OC[C@H]1OC(O)[C@@H](O)[C@@H](O)[C@@H]1O
- D-Galactose (MNXM1364488; biggM:gal), C6H12O6, charge 0, SMILES OC[C@H]1O[C@H](O)[C@H](O)[C@@H](O)[C@H]1O
- Galactomannan(n=6 repeat units mannose, alpha-1,4 man) (MNXM146568; biggM:galman6)
- H2O (WATER; mnx:WATER), H2O, charge 0, SMILES [H]O[H]

The same reaction in each source database:
- BiGG GALMAN6 (Hydrolysis of galactomannan): 2 D-Galactose + 4 D-Mannose = 5 H2O H2O + Galactomannan(n=6 repeat units mannose, alpha-1,4 man)
